malic acid
Caenorhabditis elegans, Comparative Toxicogenomics Database, MeSH C030298

Effects on cell and tissue processes:
- [Rotenone affects organic acid metabolic process] which results in increased abundance of malic acid, in Body Regions (PMID 33188857)
